Reactions with no subsystem in Escherichia coli (part 3 of 5)
Subsystem of Escherichia_coli_MG1655_HMOs (BioModels MODEL2405300001), a genome-scale metabolic model of Escherichia coli. It holds 668 reactions and 482 genes.

reaction | equation | compartment | EC | gene rule | PMID
L-allo-threonine dehydrogenase | L-Allo-threonine + Nicotinamide adenine dinucleotide phosphate <=> L-2-Amino-3-oxobutanoate + H+ + Nicotinamide adenine dinucleotide phosphate - reduced | cytosol | 1.1.1.381 | NP_416057.1 | -
ATP amine hydrolysis (spontaneous) | ATP + H2O + H+ => ITP + Ammonium | cytosol | 3.5.4.17, 3.5.4.18 | none (spontaneous) | -
Adentylate kinase (ITP) | AMP + ITP <=> ADP + IDP | cytosol | - | NP_415007.1 | -
6-phospho-beta-glucosidase | 6-Phospho-beta-D-glucosyl-(1,4)-D-glucose + H2O => D-Glucose 6-phosphate + D-Glucose | cytosol | - | NP_416248.1 or NP_417196.1 or NP_418177.1 | -
Endo 1 4 D glucanase cellolose | Cellulose (n=4 repeating units) + H2O => 2 Cellobiose | periplasm | - | NP_417988.1 | -
CHOLINE-SULFATASE-RXN | Choline sulfate + H2O => Choline + H+ + Sulfate | cytosol | 3.1.6.6 | NP_418134.1 | -
Sulfate adenyltransferase | ATP + GTP + H2O + Sulfate => Adenosine 5'-phosphosulfate + GDP + Phosphate + Diphosphate | cytosol | 2.7.7.4 | NP_417232.1 or (NP_417231.1 and NP_417232.1) | -
Adenosine 5'-phosphosulfate reductase; | Adenosine 5'-phosphosulfate + Reduced thioredoxin => AMP + 2 H+ + Sulfite + Oxidized thioredoxin | cytosol | 1.8.4.10 | NP_415025.4 | -
Adenosine 5  phosphosulfate reductase | Adenosine 5'-phosphosulfate + Glutaredoxin (reduced) => AMP + Glutaredoxin (oxidized) + 2 H+ + Sulfite | cytosol | - | NP_417159.1 | -
Glutaredoxin reductase | Glutaredoxin (oxidized) + 2 Reduced glutathione => Glutaredoxin (reduced) + Oxidized glutathione | cytosol | 1.8.4.2 | NP_415370.1 or NP_415582.1 or NP_416171.1 or NP_417159.1 or NP_418067.1 | -
Phosphoadenylyl selenate reductase  glutaredoxin | 3'-Phosphoadenylylselenate + Glutaredoxin (reduced) => Glutaredoxin (oxidized) + 2 H+ + Adenosine 3',5'-bisphosphate + Selenite | cytosol | - | NP_417159.1 | -
3',5'-bisphosphate nucleotidase | H2O + Adenosine 3',5'-bisphosphate => AMP + Phosphate | cytosol | 3.1.3.7, 3.1.3.97 | NP_418635.1 | -
Phosphoadenylyl-sulfate reductase (glutaredoxin) | Glutaredoxin (reduced) + 3'-Phosphoadenylyl sulfate => Glutaredoxin (oxidized) + 2 H+ + Adenosine 3',5'-bisphosphate + Sulfite | cytosol | 1.8.4.8 | NP_417159.1 or NP_417242.1 or (NP_415370.1 and NP_417242.1) or (NP_415582.1 and NP_417242.1) or (NP_416171.1 and NP_417242.1) or (NP_417242.1 and NP_418067.1) | -
Ribonucleoside-diphosphate reductase (ADP) (glutaredoxin) | ADP + Glutaredoxin (reduced) => DADP + Glutaredoxin (oxidized) + H2O | cytosol | - | NP_416171.1 or NP_417161.1 or (NP_415370.1 and NP_417162.1) or (NP_415582.1 and NP_417162.1) or (NP_416171.1 and NP_417161.1) or (NP_416171.1 and NP_417162.1) or (NP_417161.1 and NP_418067.1) or (NP_417162.1 and NP_418067.1) or (NP_415370.1 and NP_417161.1 and NP_417162.1) or (NP_415582.1 and NP_417161.1 and NP_417162.1) or (NP_416171.1 and NP_417161.1 and NP_417162.1) or (NP_417161.1 and NP_417162.1 and NP_418067.1) | -
Ribonucleoside-diphosphate reductase (GDP) (glutaredoxin) | GDP + Glutaredoxin (reduced) => DGDP + Glutaredoxin (oxidized) + H2O | cytosol | - | NP_416171.1 or NP_417161.1 or (NP_415370.1 and NP_417162.1) or (NP_415582.1 and NP_417162.1) or (NP_416171.1 and NP_417161.1) or (NP_416171.1 and NP_417162.1) or (NP_417161.1 and NP_418067.1) or (NP_417162.1 and NP_418067.1) or (NP_415370.1 and NP_417161.1 and NP_417162.1) or (NP_415582.1 and NP_417161.1 and NP_417162.1) or (NP_416171.1 and NP_417161.1 and NP_417162.1) or (NP_417161.1 and NP_417162.1 and NP_418067.1) | -
Ribonucleoside-diphosphate reductase (CDP) (glutaredoxin) | CDP + Glutaredoxin (reduced) => DCDP + Glutaredoxin (oxidized) + H2O | cytosol | - | NP_416171.1 or NP_417161.1 or (NP_415370.1 and NP_417162.1) or (NP_415582.1 and NP_417162.1) or (NP_416171.1 and NP_417161.1) or (NP_416171.1 and NP_417162.1) or (NP_417161.1 and NP_418067.1) or (NP_417162.1 and NP_418067.1) or (NP_415370.1 and NP_417161.1 and NP_417162.1) or (NP_415582.1 and NP_417161.1 and NP_417162.1) or (NP_416171.1 and NP_417161.1 and NP_417162.1) or (NP_417161.1 and NP_417162.1 and NP_418067.1) | -
Ribonucleoside-diphosphate reductase (UDP) (glutaredoxin) | Glutaredoxin (reduced) + UDP => DUDP + Glutaredoxin (oxidized) + H2O | cytosol | - | NP_416171.1 or NP_417161.1 or (NP_415370.1 and NP_417162.1) or (NP_415582.1 and NP_417162.1) or (NP_416171.1 and NP_417161.1) or (NP_416171.1 and NP_417162.1) or (NP_417161.1 and NP_418067.1) or (NP_417162.1 and NP_418067.1) or (NP_415370.1 and NP_417161.1 and NP_417162.1) or (NP_415582.1 and NP_417161.1 and NP_417162.1) or (NP_416171.1 and NP_417161.1 and NP_417162.1) or (NP_417161.1 and NP_417162.1 and NP_418067.1) | -
CMCBTFU | Iron(III) chelated carboxymycobactin T (R=8 carbon, final carbon is carboxyl group) => Carboxymycobactin T (R=8 carbon, final carbon is carboxyl group) + Iron (Fe3+) + H+ | cytosol | - | NP_415023.1 | -
Ferric dicitrate chelation | 2 Citrate + Iron (Fe3+) <=> Fe(III)dicitrate | cytosol | - | none (spontaneous) | -
Ferric-dicitrate reductase via nadph | 2 Fe(III)dicitrate + Nicotinamide adenine dinucleotide phosphate - reduced => 4 Citrate + 2 Fe2+ + H+ + Nicotinamide adenine dinucleotide phosphate | cytosol | - | NP_417541.1 | -
Aconitate hydratase | Citrate <=> Isocitrate | cytosol | 4.2.1.3 | NP_415292.2 | -
Citrate lyase | Citrate => Acetate + Oxaloacetate | cytosol | 4.1.3.6 | NP_415149.4 or (NP_415148.1 and NP_415149.4 and NP_415150.1) or (NP_415147.1 and NP_415148.1 and NP_415149.4 and NP_415150.1) | -
Iron-sulfur cluster repair | [3Fe-4S] damaged iron-sulfur cluster + Fe2+ => [4Fe-4S] iron-sulfur cluster | cytosol | - | NP_418630.1 | -
Iron-sulfur cluster damage (nitrous oxide, spontaneous) | 2 [4Fe-4S] iron-sulfur cluster + 2 H+ + 2 Nitric oxide => 2 [3Fe-4S] damaged iron-sulfur cluster + 2 Iron (Fe3+) + H2O + Nitrous oxide | cytosol | - | none (spontaneous) | -
Fe(III) reduction | Flavin adenine dinucleotide reduced + 2 Iron (Fe3+) => Flavin adenine dinucleotide oxidized + 2 Fe2+ + 2 H+ | cytosol | - | NP_418286.1 | -
Cob I yrinate a c diamide adenosyltransferase 1 | ATP + Cob-I-yrinate-a-c-diamide + H+ <=> Adenosyl-cobyrinate-a-c-diamide + Inorganic triphosphate | cytosol | - | NP_415786.1 | -
Inorganic triphosphatase | H2O + Inorganic triphosphate => H+ + Phosphate + Diphosphate | cytosol | 3.6.1.25 | NP_416997.1 or NP_417224.1 | -
Cob I yrinate a c diamide adenosyltransferase 2 | ATP + Cob-I-yrinate-a-c-diamide + H2O => Adenosyl-cobyrinate-a-c-diamide + Phosphate + Diphosphate | cytosol | - | NP_416954.1 | -
MNXR26399 | Carbon monoxide + 2 Oxidized ferredoxin + H2O <=> CO2 + 2 Reduced ferredoxin + 2 H+ | cytosol | - | NP_414819.1 | -
Carnitine 3 dehydrogenase | L-Carnitine + Nicotinamide adenine dinucleotide => 3 dehydrocarnitine + H+ + Nicotinamide adenine dinucleotide - reduced | cytosol | - | - | -
Cuprous Oxidase (Cu+1) | 4 Cu+ + 4 H+ + O2 => 4 Copper + 2 H2O | periplasm | 1.16.3 | NP_414665.1 or NP_417489.1 | -
Cyanate aminohydrolase | Cyanate + 3 H+ + Bicarbonate => 2 CO2 + Ammonium | cytosol | 4.2.1.104 | NP_414874.1 | -
2,3-diaminopropionate amonnia lyase | 2,3-diaminopropionate + H2O + H+ => 2 Ammonium + Pyruvate | cytosol | 4.3.1.15 | NP_417347.1 | -
Diacetylchitobiose-6-phosphate hydrolase | Diacetylchitobiose-6-phosphate + H2O => N-Acetyl-D-glucosamine 6-phosphate + N-Acetyl-D-glucosamine | cytosol | - | NP_416248.1 | -
Diguanylate cyclase | 2 GTP => Cyclic diguanosine monophosphate + 2 Diphosphate | cytosol | - | NP_414919.1 or NP_414990.2 or NP_415354.1 or NP_415544.1 or NP_415681.1 or NP_415857.2 or NP_416007.3 or NP_416031.1 or NP_416032.1 or NP_416039.1 or NP_416052.1 or NP_416299.1 or NP_416300.2 or NP_416308.4 or NP_416465.2 or NP_416478.2 or NP_416871.1 or NP_417211.1 or NP_417864.1 or NP_418485.1 | -
3,5-cyclic-nucleotide phosphodiesterase | Cyclic diguanosine monophosphate + H2O => 5-Phosphoguanylyl(3->5)guanosine + H+ | cytosol | - | NP_414849.1 or NP_414990.2 or NP_415354.1 or NP_415681.1 or NP_415801.1 or NP_416006.4 or NP_416583.1 or NP_416724.1 or NP_416998.1 or NP_417049.1 or NP_417982.2 or NP_417986.4 or NP_418485.1 | -
Linear diguanylate phosphodiesterase | 5-Phosphoguanylyl(3->5)guanosine + H2O => 2 GMP + H+ | cytosol | - | NP_415801.1 | -
1,4-dihydroxy-2-napthoyl-CoA synthase | H+ + O-Succinylbenzoyl-CoA => 1,4-dihydroxy-2-napthoyl-CoA + H2O | cytosol | - | NP_416765.1 | -
1,4-dihydroxy-2-napthoyl-CoA thioesterase | 1,4-dihydroxy-2-napthoyl-CoA + H2O => Coenzyme A + 1,4-Dihydroxy-2-naphthoate + H+ | cytosol | - | NP_415264.1 or NP_416201.1 | -
1,4-dihydroxy-2-naphthoate octaprenyltransferase | 1,4-Dihydroxy-2-naphthoate + H+ + All-trans-Octaprenyl diphosphate => 2-Demethylmenaquinol 8 + CO2 + Diphosphate | cytosol | 2.5.1.74 | NP_418365.1 | -
Dihydoorotic acid dehydrogenase (quinone8) | (S)-Dihydroorotate + Ubiquinone-8 => Orotate + Ubiquinol-8 | cytosol | - | NP_415465.1 | -
Dihydropyrimidinase (dihydrothymine) | 5,6-Dihydrothymine + H2O => 3-Ureidoisobutyrate + H+ | cytosol | 3.5.2.2 | NP_418748.1 | -
Beta ureidopropionase | 3-Ureidoisobutyrate + H2O + 2 H+ => L-3-Amino-isobutanoate + CO2 + Ammonium | cytosol | - | - | -
2,5-diketo-D-gluconate reductase | 2,5-diketo-D-gluconate + H+ + Nicotinamide adenine dinucleotide phosphate - reduced => 2-Dehydro-L-gulonate + Nicotinamide adenine dinucleotide phosphate | cytosol | - | NP_414743.1 or NP_415924.1 or NP_417485.4 | -
2-Dehydro-L-gulonate reductase to gluconate (NADH) | 2-Dehydro-L-gulonate + H+ + Nicotinamide adenine dinucleotide - reduced => D-Gluconate + Nicotinamide adenine dinucleotide | cytosol | - | NP_418009.2 | -
5-keto-D-gluconate 5-reductase | D-Gluconate + Nicotinamide adenine dinucleotide <=> 5-Dehydro-D-gluconate + H+ + Nicotinamide adenine dinucleotide - reduced | cytosol | - | NP_417319.1 or NP_418687.1 | -
5-dehydro-D-gluconate reductase | 5-Dehydro-D-gluconate + H+ + Nicotinamide adenine dinucleotide phosphate - reduced => D-Gluconate + Nicotinamide adenine dinucleotide phosphate | cytosol | 1.1.1.69 | NP_418687.1 | -
L-idonate 5-dehydrogenase | 5-Dehydro-D-gluconate + H+ + Nicotinamide adenine dinucleotide - reduced <=> L-Idonate + Nicotinamide adenine dinucleotide | cytosol | 1.1.1.264, 1.1.1.366 | NP_418688.1 | -
L-indonate 5-dehydrogenase (NADP) | 5-Dehydro-D-gluconate + H+ + Nicotinamide adenine dinucleotide phosphate - reduced => L-Idonate + Nicotinamide adenine dinucleotide phosphate | cytosol | 1.1.1.264 | NP_418688.1 | -
2-Dehydro-L-gulonate reductase to gluconate (NADPH) | 2-Dehydro-L-gulonate + H+ + Nicotinamide adenine dinucleotide phosphate - reduced => D-Gluconate + Nicotinamide adenine dinucleotide phosphate | cytosol | - | NP_418009.2 | -
2-dehydro-L-gulonate reductase (NADH) | 2-Dehydro-L-gulonate + H+ + Nicotinamide adenine dinucleotide - reduced => L-Idonate + Nicotinamide adenine dinucleotide | cytosol | - | NP_418009.2 | -
2-dehydro-L-gulonate reductase (NADPH) | 2-Dehydro-L-gulonate + H+ + Nicotinamide adenine dinucleotide phosphate - reduced => L-Idonate + Nicotinamide adenine dinucleotide phosphate | cytosol | - | NP_418009.2 | -
2,5-diketo-D-gluconate reductase (NADH) | 2,5-diketo-D-gluconate + H+ + Nicotinamide adenine dinucleotide - reduced => 5-Dehydro-D-gluconate + Nicotinamide adenine dinucleotide | cytosol | - | NP_418009.2 | -
2,5-diketo-D-gluconate reductase (NADPH) | 2,5-diketo-D-gluconate + H+ + Nicotinamide adenine dinucleotide phosphate - reduced => 5-Dehydro-D-gluconate + Nicotinamide adenine dinucleotide phosphate | cytosol | 1.1.1.215 | NP_418009.2 | -
2 5 diketo D gluconate reductase | 2,5-diketo-D-gluconate + H+ + Nicotinamide adenine dinucleotide phosphate - reduced => 2-Dehydro-D-gluconate + Nicotinamide adenine dinucleotide phosphate | cytosol | - | NP_415924.1 | -
D-serine dehydrogenase | Nicotinamide adenine dinucleotide phosphate + D-Serine <=> 2-Aminomalonate semialdehyde + H+ + Nicotinamide adenine dinucleotide phosphate - reduced | cytosol | - | NP_416057.1 | -
L-serine dehydrogenase | Nicotinamide adenine dinucleotide phosphate + L-Serine <=> 2-Aminomalonate semialdehyde + H+ + Nicotinamide adenine dinucleotide phosphate - reduced | cytosol | 1.1.1.276 | NP_416057.1 | -
D(-)-tartrate dehydratase | D-tartrate => H2O + Oxaloacetate | cytosol | 4.2.1.81 | NP_416129.1 or NP_417245.1 or NP_418546.1 | -
Dihydrothymin dehydrogenase (NADP) | 5,6-Dihydrothymine + Nicotinamide adenine dinucleotide phosphate <=> H+ + Nicotinamide adenine dinucleotide phosphate - reduced + Thymine | cytosol | 1.3.1.2 | NP_418473.3 | -
1-Deoxy-D-xylulose kinase | ATP + 1-deoxy-D-xylulose => ADP + 1-deoxy-D-xylulose 5-phosphate + H+ | cytosol | 2.7.1 | NP_418021.1 | -
Thiazole phosphate synthesis | ATP + L-Cysteine + 1-deoxy-D-xylulose 5-phosphate + L-Tyrosine => 4-Hydroxy-benzyl alcohol + 4-Methyl-5-(2-phosphoethyl)-thiazole + L-Alanine + AMP + CO2 + H2O + H+ + Diphosphate | cytosol | - | NP_414958.4 or NP_417292.1 or (NP_414957.1 and NP_418418.2 and YP_026169.1) or (NP_414957.1 and NP_417292.1 and NP_418417.1 and NP_418418.2 and YP_026169.1) or (NP_414957.1 and NP_418417.1 and NP_418418.2 and NP_418420.4 and YP_026169.1) or (NP_414957.1 and NP_418417.1 and NP_418418.2 and NP_418420.4 and YP_026169.1 and YP_026279.1) | -
D-xylonate dehydratase | D-Xylonate <=> 2-dehydro-3-deoxy-D-arabinonate + H2O | cytosol | - | NP_414803.1 or NP_418717.1 | -
Enoyl-[acyl-carrier-protein] reductase (NADH) (n-C8:0) | H+ + Nicotinamide adenine dinucleotide - reduced + Trans-Oct-2-enoyl-[acyl-carrier protein] => Nicotinamide adenine dinucleotide + Octanoyl-ACP (n-C8:0ACP) | cytosol | 2.3.1.- | NP_415804.1 | -
Enoyl-[acyl-carrier-protein] reductase (NADPH) (n-C8:0) | H+ + Nicotinamide adenine dinucleotide phosphate - reduced + Trans-Oct-2-enoyl-[acyl-carrier protein] => Nicotinamide adenine dinucleotide phosphate + Octanoyl-ACP (n-C8:0ACP) | cytosol | 2.3.1.86 | NP_415804.1 | -
Enterochelin Esterase (Fe containing) | Fe-enterobactin + 3 H2O => 3 2,3-dihydroxybenzoylserine + Iron (Fe3+) + 2 H+ | cytosol | - | NP_415117.2 | -
2,3-dihydroxybenzoylserine hydrolase | 2,3-dihydroxybenzoylserine + H2O => 2,3-Dihydroxybenzoate + L-Serine | cytosol | - | - | -
2,3-dihydroxybenzoate adenylate synthase | 2,3-Dihydroxybenzoate + ATP + H+ => (2,3-Dihydroxybenzoyl)adenylate + Diphosphate | cytosol | 2.7.7.58 | NP_415126.1 | -
Enterochelin synthase | 3 (2,3-Dihydroxybenzoyl)adenylate + 3 L-seryl-AMP => 6 AMP + Enterochelin + 10 H+ | cytosol | - | NP_415115.2 | -
Enterochelin Esterase | Enterochelin + 3 H2O => 3 2,3-dihydroxybenzoylserine + 2 H+ | cytosol | 3.1.1 | NP_415117.2 | -
Enterobactin hydrolase | Enterochelin + H2O => 2-3-dihydroxybenzoylserine trimer | cytosol | - | NP_415117.2 | -
23DHBS polymer hydrolase | 2-3-dihydroxybenzoylserine trimer + H2O => 2-3-dihydroxybenzoylserine dimer + 2,3-dihydroxybenzoylserine + H+ | cytosol | - | - | -
23DHBS polymer hydrolase | 2-3-dihydroxybenzoylserine dimer + H2O => 2 2,3-dihydroxybenzoylserine + H+ | cytosol | - | - | -
(L-seryl)adenylate synthase | ATP + H+ + L-Serine <=> Diphosphate + L-seryl-AMP | cytosol | - | NP_415118.1 | -
D-fructose 1-phosphate phosphatase | D-Fructose 1-phosphate + H2O => D-Fructose + Phosphate | cytosol | - | NP_415343.1 or NP_416796.2 or NP_417175.1 or NP_418152.1 | -
Fatty-acid-CoA thioesterase (tetradecenoate) | H2O + Tetradecenoyl-CoA (n-C14:1CoA) => Coenzyme A + H+ + Tetradecenoate (n-C14:1) | cytosol | - | NP_414986.1 | -
Fatty-acid-CoA thioesterase (hexadecenoate) | H2O + Hexadecenoyl-CoA (n-C16:1CoA) => Coenzyme A + H+ + Hexadecenoate (n-C16:1) | cytosol | - | NP_414986.1 or NP_415769.1 | -
Fatty-acid-CoA thioesterase (octadecenoate) | H2O + Octadecenoyl-CoA (n-C18:1CoA) => Coenzyme A + H+ + Octadecenoate (n-C18:1) | cytosol | - | NP_414986.1 | -
FAD reductase | Flavin adenine dinucleotide oxidized + H+ + Nicotinamide adenine dinucleotide - reduced => Flavin adenine dinucleotide reduced + Nicotinamide adenine dinucleotide | cytosol | 1.5.1.36, 1.5.1.37, 1.5.1.45 | NP_418286.1 | -
L-fucose isomerase | L-Fucose <=> L-fuculose | cytosol | 5.3.1.3 | NP_417282.1 | -
FMNH2-dependent monooxygenase | Reduced FMN + Isethionic acid + O2 => FMN C17H19N4O9P + Glycolaldehyde + H2O + H+ + Sulfite | cytosol | 1.14.14.5 | NP_415455.1 | -
FMN reductase  NADPH dependent | FMN C17H19N4O9P + H+ + Nicotinamide adenine dinucleotide phosphate - reduced => Flavin mononucleotide reduced C17H21N4O9P + Nicotinamide adenine dinucleotide phosphate | cytosol | - | NP_415372.1 | -
FmnRD dependent monooxygenase  methanesulfonate | Flavin mononucleotide reduced C17H21N4O9P + Methanesulfonate + O2 => Formaldehyde + FMN C17H19N4O9P + H2O + H+ + Sulfite | cytosol | - | - | -
FMNH2-dependent monooxygenase (ethanesulfonate) | Ethanesulfonate + Reduced FMN + O2 => Acetaldehyde + FMN C17H19N4O9P + H2O + H+ + Sulfite | cytosol | - | NP_415455.1 | -
FMNH2-dependent monooxygenase (butanesulfonate) | Butanesulfonate + Reduced FMN + O2 => Butanal + FMN C17H19N4O9P + H2O + H+ + Sulfite | cytosol | 1.14.14.5 | NP_415455.1 | -
Aldehyde dehydrogenase (butanal, NAD) | Butanal + H2O + Nicotinamide adenine dinucleotide => Butyrate (n-C4:0) + 2 H+ + Nicotinamide adenine dinucleotide - reduced | cytosol | - | - | -
FMNH2-dependent monooxygenase (sulfoacetate) | Reduced FMN + O2 + Sulfoacetate => FMN C17H19N4O9P + Glyoxylate + H2O + H+ + Sulfite | cytosol | - | NP_415455.1 | -
Release of Fe(III) from ferric 2,3-dihydroxybenzoylserine | Ferric 2,3-dihydroxybenzoylserine => 2,3-dihydroxybenzoylserine + Iron (Fe3+) | cytosol | - | - | -
Ferripyoverdine complex formation  P putida KT2440 specific | Iron (Fe3+) + Pyoverdine P putida specific <=> Ferrypyoverdine P putida KT2440 specific | extracellular space | - | none (spontaneous) | -
Enterochelin Esterase (Fe containing) | Fe-enterobactin + H2O + H+ => 2-3-dihydroxybenzoylserine trimer-Fe-III | cytosol | - | NP_415117.2 | -
Fe(III)-(2,3-dihydroxybenzoylserine)3 reductase via NADPH | 2 2-3-dihydroxybenzoylserine trimer-Fe-III + Nicotinamide adenine dinucleotide phosphate - reduced => 2 2-3-dihydroxybenzoylserine trimer + 2 Fe2+ + 3 H+ + Nicotinamide adenine dinucleotide phosphate | cytosol | - | NP_417541.1 | -
Fe-enterobactin reduction via nadph | 2 Fe-enterobactin + Nicotinamide adenine dinucleotide phosphate - reduced => 2 Enterochelin + 2 Fe2+ + H+ + Nicotinamide adenine dinucleotide phosphate | cytosol | - | NP_417541.1 | -
Ferroxamine reductase | Flavin adenine dinucleotide reduced + 2 Generic ferrioxamine-Fe-III => Flavin adenine dinucleotide oxidized + 2 Fe2+ + 2 Ferroxamine minus Fe(3) + 2 H+ | cytosol | - | NP_418286.1 or NP_418787.1 | -
Ferroxamine reductase | 2 Generic ferrioxamine-Fe-III + Reduced FMN => 2 Fe2+ + 2 Ferroxamine minus Fe(3) + FMN C17H19N4O9P + 2 H+ | cytosol | - | NP_418286.1 or NP_418787.1 | -
Fructose-1-phosphate kinase | ATP + D-Fructose 1-phosphate => ADP + D-Fructose 1,6-bisphosphate + H+ | cytosol | 2.7.1.56 | NP_416673.1 | -
Fructoselysine 3-epimerase | Psicoselysine <=> Fructoselysine | cytosol | - | YP_026213.1 | -
Fructoselysine Kinase | ATP + Fructoselysine => ADP + Fructoselysine Phosphate + H+ | cytosol | - | NP_417833.1 | -
Glucose-1-phosphatase | D-Glucose 1-phosphate + H2O => D-Glucose + Phosphate | periplasm | 3.1.3.10 | NP_414917.2 or NP_415522.1 | -
Glycerol-2-phosphate phosphatase | Glycerol 2-phosphate + H2O => Glycerol + Phosphate | cytosol | 3.1.3.19 | NP_417028.1 | -
Glycerol 2-phosphate phosphatase (periplasmic) | Glycerol 2-phosphate + H2O => Glycerol + Phosphate | periplasm | 3.1.3.19 | NP_414917.2 or NP_418479.1 | -
Cardiolipin synthase (periplasmic, n-C12:0) | 2 Phosphatidylglycerol (didodecanoyl, n-C12:0) <=> Cardiolipin (tetradodecanoyl, n-C12:0) + Glycerol | periplasm | - | NP_415310.1 or NP_415564.2 or NP_415765.1 | -
Cardiolipin hydrolase (periplasm, n-C12:0) | Cardiolipin (tetradodecanoyl, n-C12:0) + H2O => H+ + 1,2-didodecanoyl-sn-glycerol 3-phosphate + Phosphatidylglycerol (didodecanoyl, n-C12:0) | periplasm | - | - | -
Phospholipase A1 (phosphatidate, n-C12:0) (periplasm) | H2O + 1,2-didodecanoyl-sn-glycerol 3-phosphate => 2-dodecanoyl-sn-glycerol 3-phosphate + Dodecanoate (n-C12:0) | periplasm | 3.1.1.32 | NP_418265.1 | -
Phospholipase A2 (phosphatidate, n-C12:0) (periplasm) | H2O + 1,2-didodecanoyl-sn-glycerol 3-phosphate => 1-dodecanoyl-sn-glycerol 3-phosphate + Dodecanoate (n-C12:0) + H+ | periplasm | 3.1.1.4 | NP_418265.1 | -
Lysophospholipase L1 (2-acylglycerophosphotidate, n-C12:0) (periplasm) | 1-dodecanoyl-sn-glycerol 3-phosphate + H2O => Dodecanoate (n-C12:0) + Glycerol 3-phosphate + H+ | periplasm | 3.1.1.5 | NP_415027.1 | -
Phospholipase A1 (phosphatidylglycerol, n-C12:0) (periplasm) | H2O + Phosphatidylglycerol (didodecanoyl, n-C12:0) => 2-Acyl-sn-glycero-3-phosphoglycerol (n-C12:0) + Dodecanoate (n-C12:0) + H+ | periplasm | - | NP_418265.1 | -
Phospholipase A2 (phosphatidylglycerol, n-C12:0) (periplasm) | H2O + Phosphatidylglycerol (didodecanoyl, n-C12:0) => 1-Acyl-sn-glycero-3-phosphoglycerol (n-C12:0) + Dodecanoate (n-C12:0) + H+ | periplasm | - | NP_418265.1 | -
Lysophospholipase L1 (2-acylglycerophosphoglycerol, n-C12:0) (periplasm) | 1-Acyl-sn-glycero-3-phosphoglycerol (n-C12:0) + H2O => Dodecanoate (n-C12:0) + Glycerophosphoglycerol + H+ | periplasm | - | NP_415027.1 | -
Glycerophosphodiester phosphodiesterase (Glycerophosphoglycerol) | Glycerophosphoglycerol + H2O => Glycerol 3-phosphate + Glycerol + H+ | periplasm | 3.1.4.46 | NP_416742.1 | -
Cardiolipin synthase (periplasmic, n-C14:0) | 2 Phosphatidylglycerol (ditetradecanoyl, n-C14:0) <=> Cardiolipin (tetratetradecanoyl, n-C14:0) + Glycerol | periplasm | - | NP_415310.1 or NP_415564.2 or NP_415765.1 | -
Cardiolipin hydrolase (periplasm, n-C14:0) | Cardiolipin (tetratetradecanoyl, n-C14:0) + H2O => H+ + 1,2-ditetradecanoyl-sn-glycerol 3-phosphate + Phosphatidylglycerol (ditetradecanoyl, n-C14:0) | periplasm | - | - | -
Phosphatidate phosphatase (periplasmic, n-C14:0) | H2O + 1,2-ditetradecanoyl-sn-glycerol 3-phosphate => 1,2-Diacyl-sn-glycerol (ditetradecanoyl, n-C14:0) + Phosphate | periplasm | - | NP_415794.1 | -
Phospholipase A1 (phosphatidylglycerol, n-C14:0) (periplasm) | H2O + Phosphatidylglycerol (ditetradecanoyl, n-C14:0) => 2-Acyl-sn-glycero-3-phosphoglycerol (n-C14:0) + H+ + Tetradecanoate (n-C14:0) | periplasm | - | NP_418265.1 | -
Cardiolipin synthase (periplasmic, n-C14:1) | 2 Phosphatidylglycerol (ditetradec-7-enoyl, n-C14:1) <=> Cardiolipin (tetratetradec-7-enoyl, n-C14:1) + Glycerol | periplasm | - | NP_415310.1 or NP_415564.2 or NP_415765.1 | -
Cardiolipin hydrolase (periplasm, n-C14:1) | Cardiolipin (tetratetradec-7-enoyl, n-C14:1) + H2O => H+ + 1,2-ditetradec-7-enoyl-sn-glycerol 3-phosphate + Phosphatidylglycerol (ditetradec-7-enoyl, n-C14:1) | periplasm | - | - | -
Phospholipase A1 (phosphatidate, n-C14:1) (periplasm) | H2O + 1,2-ditetradec-7-enoyl-sn-glycerol 3-phosphate => 2-tetradec-7-enoyl-sn-glycerol 3-phosphate + Tetradecenoate (n-C14:1) | periplasm | 3.1.1.32 | NP_418265.1 | -
Phospholipase A2 (phosphatidate, n-C14:1) (periplasm) | H2O + 1,2-ditetradec-7-enoyl-sn-glycerol 3-phosphate => 1-tetradec-7-enoyl-sn-glycerol 3-phosphate + H+ + Tetradecenoate (n-C14:1) | periplasm | 3.1.1.4 | NP_418265.1 | -
Lysophospholipase L1 (2-acylglycerophosphotidate, n-C14:1) (periplasm) | 1-tetradec-7-enoyl-sn-glycerol 3-phosphate + H2O => Glycerol 3-phosphate + H+ + Tetradecenoate (n-C14:1) | periplasm | 3.1.1.5 | NP_415027.1 | -
Phospholipase A1 (phosphatidylglycerol, n-C14:1) (periplasm) | H2O + Phosphatidylglycerol (ditetradec-7-enoyl, n-C14:1) => 2-Acyl-sn-glycero-3-phosphoglycerol (n-C14:1) + H+ + Tetradecenoate (n-C14:1) | periplasm | - | NP_418265.1 | -
Phospholipase A2 (phosphatidylglycerol, n-C14:1) (periplasm) | H2O + Phosphatidylglycerol (ditetradec-7-enoyl, n-C14:1) => 1-Acyl-sn-glycero-3-phosphoglycerol (n-C14:1) + H+ + Tetradecenoate (n-C14:1) | periplasm | - | NP_418265.1 | -
Lysophospholipase L1 (2-acylglycerophosphoglycerol, n-C14:1) (periplasm) | 1-Acyl-sn-glycero-3-phosphoglycerol (n-C14:1) + H2O => Glycerophosphoglycerol + H+ + Tetradecenoate (n-C14:1) | periplasm | - | NP_415027.1 | -
Cardiolipin synthase (periplasmic, n-C16:0) | 2 Phosphatidylglycerol (dihexadecanoyl, n-C16:0) <=> Cardiolipin (tetrahexadecanoyl, n-C16:0) + Glycerol | periplasm | - | NP_415310.1 or NP_415564.2 or NP_415765.1 | -
Cardiolipin hydrolase (periplasm, n-C16:0) | Cardiolipin (tetrahexadecanoyl, n-C16:0) + H2O => H+ + 1,2-dihexadecanoyl-sn-glycerol 3-phosphate + Phosphatidylglycerol (dihexadecanoyl, n-C16:0) | periplasm | - | - | -
Phosphatidate phosphatase (periplasmic, n-C16:0) | H2O + 1,2-dihexadecanoyl-sn-glycerol 3-phosphate => 1,2-Diacyl-sn-glycerol (dihexadecanoyl, n-C16:0) + Phosphate | periplasm | 3.1.3.4 | NP_415794.1 | -
Phospholipase A1 (phosphatidylglycerol, n-C16:0) (periplasm) | H2O + Phosphatidylglycerol (dihexadecanoyl, n-C16:0) => 2-Acyl-sn-glycero-3-phosphoglycerol (n-C16:0) + H+ + Hexadecanoate (n-C16:0) | periplasm | - | NP_418265.1 | -
Cardiolipin synthase (periplasmic, n-C16:1) | 2 Phosphatidylglycerol (dihexadec-9-enoyl, n-C16:1) <=> Cardiolipin (tetrahexadec-9-enoyl, n-C16:1) + Glycerol | periplasm | - | NP_415310.1 or NP_415564.2 or NP_415765.1 | -
Cardiolipin hydrolase (periplasm, n-C16:1) | Cardiolipin (tetrahexadec-9-enoyl, n-C16:1) + H2O => H+ + 1,2-dihexadec-9-enoyl-sn-glycerol 3-phosphate + Phosphatidylglycerol (dihexadec-9-enoyl, n-C16:1) | periplasm | - | - | -
Phospholipase A1 (phosphatidate, n-C16:1) (periplasm) | H2O + 1,2-dihexadec-9-enoyl-sn-glycerol 3-phosphate => 2-hexadec-9-enoyl-sn-glycerol 3-phosphate + Hexadecenoate (n-C16:1) | periplasm | - | NP_418265.1 | -
Phospholipase A2 (phosphatidate, n-C16:1) (periplasm) | H2O + 1,2-dihexadec-9-enoyl-sn-glycerol 3-phosphate => 1-hexadec-9-enoyl-sn-glycerol 3-phosphate + H+ + Hexadecenoate (n-C16:1) | periplasm | - | NP_418265.1 | -
Lysophospholipase L1 (2-acylglycerophosphotidate, n-C16:1) (periplasm) | 1-hexadec-9-enoyl-sn-glycerol 3-phosphate + H2O => Glycerol 3-phosphate + H+ + Hexadecenoate (n-C16:1) | periplasm | - | NP_415027.1 | -
Phospholipase A1 (phosphatidylglycerol, n-C16:1) (periplasm) | H2O + Phosphatidylglycerol (dihexadec-9-enoyl, n-C16:1) => 2-Acyl-sn-glycero-3-phosphoglycerol (n-C16:1) + H+ + Hexadecenoate (n-C16:1) | periplasm | - | NP_418265.1 | -
Phospholipase A2 (phosphatidylglycerol, n-C16:1) (periplasm) | H2O + Phosphatidylglycerol (dihexadec-9-enoyl, n-C16:1) => 1-Acyl-sn-glycero-3-phosphoglycerol (n-C16:1) + H+ + Hexadecenoate (n-C16:1) | periplasm | - | NP_418265.1 | -
Lysophospholipase L1 (2-acylglycerophosphoglycerol, n-C16:1) (periplasm) | 1-Acyl-sn-glycero-3-phosphoglycerol (n-C16:1) + H2O => Glycerophosphoglycerol + H+ + Hexadecenoate (n-C16:1) | periplasm | - | NP_415027.1 | -
Cardiolipin synthase (periplasmic, n-C18:0) | 2 Phosphatidylglycerol (dioctadecanoyl, n-C18:0) <=> Cardiolipin (tetraoctadecanoyl, n-C18:0) + Glycerol | periplasm | - | NP_415310.1 or NP_415564.2 or NP_415765.1 | -